EC 3.2.1.113: mannosyl-oligosaccharide 1,2-alpha-mannosidase

Other names: Man9-mannosidase; ManI; mannosidase 1A; mannosidase 1B
Class: Hydrolases (EC 3.-.-.-) > Glycosylases (EC 3.2.-.-) > Glycosidases, i.e. enzymes hydrolyzing O- and S-glycosyl compounds (EC 3.2.1.-)
Reaction catalysed:
- N(4)-(alpha-D-Man-(1->2)-alpha-D-Man-(1->2)-alpha-D-Man-(1->3)-[alpha-D-Man-(1->2)-alpha-D-Man-(1->3)-[alpha-D-Man-(1->2)-alpha-D-Man-(1->6)]-alpha-D-Man-(1->6)]-beta-D-Man-(1->4)-beta-D-GlcNAc-(1->4)-beta-D-GlcNAc)-L-asparaginyl-[protein] (N-glucan mannose isomer 9A1,2,3B1,2,3) + 4 H2O = N(4)-(alpha-D-Man-(1->3)-[alpha-D-Man-(1->3)-[alpha-D-Man-(1->6)]-alpha-D-Man-(1->6)]-beta-D-Man-(1->4)-beta-D-GlcNAc-(1->4)-beta-D-GlcNAc)-L-asparaginyl-[protein] (N-glucan mannose isomer 5A1,2) + 4 beta-D-mannose
- N(4)-(alpha-D-Man-(1->2)-alpha-D-Man-(1->2)-alpha-D-Man-(1->3)-[alpha-D-Man-(1->3)-[alpha-D-Man-(1->2)-alpha-D-Man-(1->6)]-alpha-D-Man-(1->6)]-beta-D-Man-(1->4)-beta-D-GlcNAc-(1->4)-beta-D-GlcNAc)-L-asparaginyl-[protein] (N-glucan mannose isomer 8A1,2,3B1,3) + 3 H2O = N(4)-(alpha-D-Man-(1->3)-[alpha-D-Man-(1->3)-[alpha-D-Man-(1->6)]-alpha-D-Man-(1->6)]-beta-D-Man-(1->4)-beta-D-GlcNAc-(1->4)-beta-D-GlcNAc)-L-asparaginyl-[protein] (N-glucan mannose isomer 5A1,2) + 3 beta-D-mannose
Rhea reactions: N(4)-(alpha-D-Man-(1->2)-alpha-D-Man-(1->2)-alpha-D-Man-(1->3)-[alpha-D-Man-(1->2)-alpha-D-Man-(1->3)-[alpha-D-Man-(1->2)-alpha-D-Man-(1->6)]-alpha-D-Man-(1->6)]-beta-D-Man-(1->4)-beta-D-GlcNAc-(1->4)-beta-D-GlcNAc)-L-asparaginyl-[protein] (N-glucan mannose isomer 9A1,2,3B1,2,3) + 4 H2O = N(4)-(alpha-D-Man-(1->3)-[alpha-D-Man-(1->3)-[alpha-D-Man-(1->6)]-alpha-D-Man-(1->6)]-beta-D-Man-(1->4)-beta-D-GlcNAc-(1->4)-beta-D-GlcNAc)-L-asparaginyl-[protein] (N-glucan mannose isomer 5A1,2) + 4 beta-D-mannose (RHEA:56008); N(4)-(alpha-D-Man-(1->2)-alpha-D-Man-(1->2)-alpha-D-Man-(1->3)-[alpha-D-Man-(1->3)-[alpha-D-Man-(1->2)-alpha-D-Man-(1->6)]-alpha-D-Man-(1->6)]-beta-D-Man-(1->4)-beta-D-GlcNAc-(1->4)-beta-D-GlcNAc)-L-asparaginyl-[protein] (N-glucan mannose isomer 8A1,2,3B1,3) + 3 H2O = N(4)-(alpha-D-Man-(1->3)-[alpha-D-Man-(1->3)-[alpha-D-Man-(1->6)]-alpha-D-Man-(1->6)]-beta-D-Man-(1->4)-beta-D-GlcNAc-(1->4)-beta-D-GlcNAc)-L-asparaginyl-[protein] (N-glucan mannose isomer 5A1,2) + 3 beta-D-mannose (RHEA:56028)
Comments:
- This family of mammalian enzymes, located in the Golgi system, participates in the maturation process of N-glycans that leads to formation of hybrid and complex structures.
- The enzymes catalyze the hydrolysis of the four (1->2)-linked alpha-D-mannose residues from the Man9GlcNAc2 oligosaccharide attached to target proteins.
- Alternatively, the enzymes act on the Man8GlcNAc2 isomer formed by EC 3.2.1.209.
- The enzymes are type II membrane proteins, require Ca(2+), and use an inverting mechanism.
- While all three human enzymes can catalyze the reactions listed here, some of the enzymes can additionally catalyze hydrolysis in an alternative order, generating additional isomeric intermediates, although the final product is the same.
- The names of the isomers listed here are based on a nomenclature system proposed by Prien et al.
Cofactors recorded on its proteins: Ca(2+) (35), Mg(2+) (16), Mn(2+) (3)
Pathways recorded on its proteins:
- Protein modification; protein glycosylation (35)

Swiss-Prot proteins (35 in 26 organisms):
- Arabidopsis thaliana (Mouse-ear cress): MNS1 (Q9C512), MNS2 (Q8H116), MNS3 (Q93Y37)
- Aspergillus clavatus (strain ATCC 1007 / CBS 513.65 / DSM 816 / NCTC 3887 / NRRL 1 / QM 1276 / 107): mns1B (A1CP08)
- Aspergillus fischeri (strain ATCC 1020 / DSM 3700 / CBS 544.65 / FGSC A1164 / JCM 1740 / NRRL 181 / WB 181) (Neosartorya fischeri): mns1B (A1D1W1)
- Aspergillus flavus (strain ATCC 200026 / FGSC A1120 / IAM 13836 / NRRL 3357 / JCM 12722 / SRRC 167): mns1B (B8N417)
- Aspergillus fumigatus (strain ATCC MYA-4609 / CBS 101355 / FGSC A1100 / Af293) (Neosartorya fumigata): mns1B (Q4WRZ5)
- Aspergillus fumigatus (strain CBS 144.89 / FGSC A1163 / CEA10) (Neosartorya fumigata): mns1B (B0XMT4)
- Aspergillus nidulans (strain FGSC A4 / ATCC 38163 / CBS 112.46 / NRRL 194 / M139) (Emericella nidulans): mns1B (Q5BF93)
- Aspergillus niger (strain ATCC MYA-4892 / CBS 513.88 / FGSC A1513): mns1B (A2QAS2)
- Aspergillus oryzae (strain ATCC 42149 / RIB 40) (Yellow koji mold): mns1B (Q2ULB2)
- Aspergillus phoenicis (Aspergillus saitoi): mns1B (Q12563)
- Aspergillus terreus (strain NIH 2624 / FGSC A1156): mns1B (Q0D076)
- Caenorhabditis elegans: mans-2 (Q18788)
- Candida albicans (Yeast): MNS1 (Q8J0Q0)
- Coccidioides posadasii (strain RMSCC 757 / Silveira) (Valley fever fungus): CPSG_02648 (E9CXX8)
- Drosophila melanogaster (Fruit fly): alpha-Man-Ia (P53624)
- Homo sapiens (Human): EDEM3 (Q9BZQ6), MAN1A1 (P33908), MAN1A2 (O60476), MAN1B1 (Q9UKM7), MAN1C1 (Q9NR34)
- Mus musculus (Mouse): Edem3 (Q2HXL6), Man1a1 (P45700), Man1a2 (P39098), Man1b1 (A2AJ15)
- Oryctolagus cuniculus (Rabbit): MAN1A1 (P45701)
- Penicillium citrinum: MSDC (P31723)
- Rattus norvegicus (Rat): Man1b1 (B2GUY0)
- Saccharomyces cerevisiae (strain ATCC 204508 / S288c) (Baker's yeast): MNS1 (P32906)
- Schizosaccharomyces pombe (strain 972 / ATCC 24843) (Fission yeast): SPAC2E1P5.01c (Q9P7C3)
- Spodoptera frugiperda (Fall armyworm): O18498
- Sus scrofa (Pig): MAN1A1 (O02773)
- Trichophyton mentagrophytes (strain ATCC MYA-4681 / CBS 112371) (Arthroderma benhamiae): ARB_00035 (D4AV26)
- Xenopus laevis (African clawed frog): edem3 (Q6GQB9)
